Causal activity model. Organism: Danio rerio.

1. activity of abcc6a [PMID 33768091]
   is causally upstream of or within regulation of bone mineralization [PMID 33768091]

Gene products: abcc6a

Model: regulation of bone mineralization enabled by abcc6a Drer